One Carbon pool by folate in Pseudomonas putida
Subsystem of Taffi2014 - Extension of metabolic reconstruction of Pseudomonas putida KT2440 with aerobic pathway of PCBs degradation (BioModels MODEL1407250000), a genome-scale metabolic model of Pseudomonas putida. It holds 6 reactions and 8 genes.

- 7,8-Dihydrofolate + H+ + NADPH ⇌ NADP+ + 5,6,7,8-Tetrahydrofolate in the cytoplasm. dihydrofolate reductase (EC 1.5.1.3), encoded by PP_5132. PMID 2802552.
- 10-Formyltetrahydrofolate + N1-(5-Phospho-D-ribosyl)glycinamide ⇌ N2-Formyl-N1-(5-phospho-D-ribosyl)glycinamide + H+ + 5,6,7,8-Tetrahydrofolate in the cytoplasm. phosphoribosylglycinamide formyltransferase (EC 2.1.2.2), encoded by PP_1664. PMID 12534463.
- 5,10-Methylenetetrahydrofolate + NADP+ ⇌ 5,10-Methenyltetrahydrofolate + NADPH in the cytoplasm. methylenetetrahydrofolate dehydrogenase (NADP) (EC 1.5.1.5), encoded by (PP_2265) or (PP_1945). PMID 12534463.
- H2O + 5,10-Methenyltetrahydrofolate ⇌ 10-Formyltetrahydrofolate + H+ in the cytoplasm. methenyltetrahydrofolate cyclohydrolase (EC 3.5.4.9), encoded by (PP_2265) or (PP_1945). PMID 12534463.
- 10-Formyltetrahydrofolate + H2O → Formate + H+ + 5,6,7,8-Tetrahydrofolate in the cytoplasm. formyltetrahydrofolate deformylase (EC 3.5.1.10), encoded by (PP_0327) or (PP_1943) or (PP_1367). PMID 12534463.
- 2 H+ + 5,10-Methylenetetrahydrofolate + NADPH → 5-Methyltetrahydrofolate + NADP+ in the cytoplasm. 5,10-methylenetetrahydrofolatereductase (NADPH) (EC 1.5.1.20), encoded by PP_4977. PMID 12534463.

Genes: PP_5132, PP_0327, PP_1943, PP_1367, PP_1664, PP_2265, PP_1945, PP_4977